Caspase-3 complex
Organism: Homo sapiens
Complex Portal accession: CPX-970
Also called: Active Caspase-3; Active CASP3; Apopain complex; Cysteine protease CPP32 complex
Assembly: Heterotetramer

A thiol protease complex that is activated by caspase-9 (CPX-3762 and CPX-991) and is one of the main effector caspases in mammalian cells. Cleaves and activates Caspase-6 (CPX-971), Caspase-7 (CPX-2862) and Caspase-9. At the onset of apoptosis it proteolytically cleaves poly[ADP-ribose] polymerase 1 (PARP1, P09874) at a '216-Asp-|-Gly-217' bond. It is also the primary activator of apoptotic DNA fragmentation through inactivation of DNA fragmentation factor subunit alpha (DFFA - O00273).

Properties: The p17 and p12 subunits are folded into a compact cylinder approximately 40x33x25 A in size, and the folding is dominated by a central six-stranded beta-sheet with five parallel and one antiparallel strands. Strict requirement for an Asp residue at positions P1 and P4. It has a preferred cleavage sequence of Asp-Xaa-Xaa-Asp-|- with a hydrophobic amino-acid residue at P2 and a hydrophilic amino-acid residue at P3, although Val or Ala are also accepted at this position.

Gene Ontology: caspase complex (GO:0008303); cysteine-type endopeptidase activity (GO:0004197); positive regulation of apoptotic DNA fragmentation (GO:1902512); positive regulation of apoptotic process (GO:0043065); extrinsic apoptotic signaling pathway (GO:0097191); intrinsic apoptotic signaling pathway (GO:0097193)

Components:
1. CASP3 processed chain (Caspase-3, UniProt P42574-PRO_0000004571), 2 copies
2. CASP3 processed chain (Caspase-3, UniProt P42574-PRO_0000004572), 2 copies

EC: 3.4.22.56
Reactome: R-HSA-6804332, R-HSA-350888
PDB structures: 2h5j, 1pau, 1cp3, 1gfw, 1nme, 1re1, 1rhk, 1rhm, 1rhq, 1rhr, 1rhu, 2c1e, 2c2k, 2c2m, 2c2o, 2cdr, 2cjx, 2cjy, 2cnk, 2cnl, 2cnn, 2cno, 2dko, 2h5i, 2h65, 2xyg, 2xyh, 2xyp, 3edq, 3gjq, 3gjr, 3gjs, 3gjt, 3kjf, 4dcj, 4dco, 4dcp, 5ic4
Evidence: physical interaction evidence used in manual assertion (ECO:0000353); wwpdb:1rhj
References: PMID 10200555